Reaction: ATP + Adenine-9-beta-D-arabinofuranoside 5'-monophosphate <-> ADP + Adenine-9-beta-D-arabinofuranoside 5'-diphosphate (SABIO-RK)

Escherichia coli: adenylate kinase (EC 2.7.4.3), adk (P69441). Source: Structural and catalytic characteristics of Escherichia coli adenylate kinase (PMID 3027060).
  ATP + Adenine-9-beta-D-arabinofuranoside 5'-monophosphate => ADP + Adenine-9-beta-D-arabinofuranoside 5'-diphosphate; recombinant; pH 7.4, 27 °C; Vmax 0.0017 M s^-1 g^-1, concentration(ATP) 0.001 M, Km(Adenine-9-beta-D-arabinofuranoside 5'-monophosphate) 0.00137 M, concentration(unknown compound) 0.002 to 0.05 mg/ml